MIBiG BGC0001016: microcystin

Organism: Anabaena sp. 90 (NCBI taxon 46234)
Biosynthetic class: NRPS, Type I (release by hydrolysis); PKS
Locus: AY212249.1
Annotation: completeness complete, quality questionable.

Compounds
microcystin: C49H74N10O12, 994.5488 Da; SMILES C[C@H]1[C@@H](NC(=O)[C@@H](NC(=O)[C@H]([C@@H](NC(=O)[C@@H](NC(=O)[C@H](NC(=O)C(=C)N(C(=O)CC[C@@H](NC1=O)C(=O)O)C)C)CC(C)C)C(=O)O)C)CCCN=C(N)N)/C=C/C(=C/[C@H](C)[C@H](CC2=CC=CC=C2)OC)/C; bioactivity: hepatotoxic; database ids pubchem:445434

Genes, in cluster order
AAO62577.1 (130 aa, + strand): hypothetical protein
AAO62578.1 (118 aa, + strand): hypothetical protein
mcyH (AAO62579.1; 592 aa, - strand): ABC transporter ATP-binding-like protein. predicted role: transport
mcyI (AAO62580.1; 337 aa, - strand): phosphoglycerate dehydrogenase-like protein. predicted role: biosynthetic, additional; domains 2-Hacid_dh_C
mcyF (AAO62581.1; 252 aa, - strand): amino acid racemase
mcyE (AAO62582.1; 3482 aa, - strand): polyketide synthase peptide sythetase fusion protein. predicted role: biosynthetic; domain order PKS_KS(Hybrid-KS) - PKS_AT - PP-binding - cMT - Aminotran_3 - Condensation_LCL - AMP-binding - PCP - Condensation_LCL
mcyJ (AAO62583.1; 310 aa, - strand): putative O-methyl transferase. predicted role: biosynthetic, additional; domain order oMT
mcyD (AAO62584.1; 3869 aa, - strand): polyketide synthase type 1. predicted role: biosynthetic; domain order PKS_KS(Hybrid-KS) - PKS_DH2 - cMT - PKS_KR - ACP - PKS_KS(Hybrid-KS) - PKS_AT - PKS_DH2 - PKS_KR - PKS_PP
mcyG (AAO62585.1; 2635 aa, - strand): peptide sythetase polyketide synthase fusion protein. predicted role: biosynthetic; domain order CAL_domain - PCP - PKS_KS(Hybrid-KS) - PKS_AT - cMT - PKS_KR - PKS_PP
mcyA (AAO62586.1; 2788 aa, + strand): peptide sythetase. predicted role: biosynthetic; domain order AMP-binding - nMT - PCP - Condensation_DCL - AMP-binding - PCP - Epimerization - TIGR01720 - NRPS-COM_Cterm
mcyB (AAO62587.1; 2133 aa, + strand): peptide sythetase. predicted role: biosynthetic; domain order NRPS-COM_Nterm - Condensation_DCL - AMP-binding - PCP - Condensation_LCL - AMP-binding - PCP
mcyC (AAO62588.1; 1284 aa, + strand): peptide sythetase. predicted role: biosynthetic; domain order Condensation_LCL - AMP-binding - PCP
atn1 (AAO62589.1; 380 aa, + strand): putative transposase

Assembly line
Module 0 on mcyG (NRPS type1): adenylation selecting cinnamic acid, hydrocinnamic acid, D-phenylalanine [Structure-based inference; Homology]
Module 1 on mcyG (PKS modular): ketosynthase - acyltransferase - ketoreductase - methyltransferase - ACP
Module 2 on mcyD (PKS trans at): ketosynthase - dehydratase - ketoreductase - methyltransferase - ACP
Module 3 on mcyD (PKS modular): ketosynthase - acyltransferase - dehydratase - ketoreductase - ACP
Module 4 on mcyE (PKS modular): ketosynthase - acyltransferase - methyltransferase - ACP
Module 6 on mcyE (NRPS type1): condensation (LCL) - adenylation selecting D-glutamic acid branched [Structure-based inference [doi:10.1128/aem.58.8.2495-2500.1992, doi:10.1128/AEM.70.2.686-692.2004]]
Module 7 on mcyA (NRPS type1): adenylation selecting serine [Structure-based inference; Homology] - methyltransferase
Module 8 on mcyA (NRPS type1): condensation (DCL) - adenylation selecting alanine [Structure-based inference [doi:10.1128/aem.58.8.2495-2500.1992, doi:10.1128/AEM.70.2.686-692.2004]] - epimerase
Module 9 on mcyB (NRPS type1): condensation (DCL) - adenylation selecting leucine, arginine [Structure-based inference [doi:10.1128/aem.58.8.2495-2500.1992, doi:10.1128/AEM.70.2.686-692.2004]]
Module 10 on mcyB (NRPS type1): condensation (LCL) - adenylation selecting 3S-methyl-D-aspartic acid branched, aspartic acid branched [Structure-based inference [doi:10.1128/aem.58.8.2495-2500.1992, doi:10.1128/AEM.70.2.686-692.2004]]
Module 11 on mcyC (NRPS type1): condensation (LCL) - adenylation selecting arginine [Structure-based inference [doi:10.1128/aem.58.8.2495-2500.1992, doi:10.1128/AEM.70.2.686-692.2004]]

References: PMID 14766543, PMID 17163649, doi:10.1128/aem.58.8.2495-2500.1992, doi:10.1128/AEM.70.2.686-692.2004